MIF2 (SGD:S000001572)
GO-CAM causal activity model. Organism: Saccharomyces cerevisiae S288C.

Annotated activities:
- MIF2 has centromeric DNA binding [PMID 18701705]
- MIF2 acts in kinetochore assembly [PMID 18701705]
- MIF2 acts in chromosome segregation [PMID 8408221]
- MIF2 acts in mitotic spindle organization [PMID 8408221]
- MIF2 has protein-containing complex binding; input MIS12/MIND type complex [PMID 14581449]
Other statements:
- MIF2 (located in condensed chromosome, centromeric region) [PMID 9407032]